Reaction: L-aspartate (MNXM1364497) + O2 (MNXM735438) + dihydroxyacetone phosphate (MNXM77) = quinolinate (MNXM555) + H2O2 (MNXM732620) + phosphate (MNXM9)
Not balanced or not checked.

The same reaction in each source database:
- ModelSEED: O2 + L-Aspartate + Glycerone-phosphate = Phosphate + H2O2 + Quinolinate

Names: QUINOLINATE-SYNTHE-MULTI-RXN; reac_599

Source identifiers: ModelSEED rxn30755
MetaNetX MNXR179390
